L-Asp(4-L-Arg) (cpd21085) in ModelSEED biochemistry

formula C10H19N5O5, charge 0, mass 289.0; SMILES NC(=[NH2+])NCCC[C@H](NC(=O)C[C@H]([NH3+])C(=O)[O-])C(=O)[O-]; InChIKey QCGCETFHYOEVAI-WDSKDSINSA-N

Synonyms: (2S)-2-{[(3S)-3-azaniumyl-3-carboxylatopropanoyl]amino}-5-{[azaniumyl(imino)methyl]amino}pentanoate; L-4-(L-arginin-2-N-yl)aspartate; N-beta-aspartyl-L-arginine; N-beta-aspartylarginine; [L-4-(L-arginin-2-N-yl)aspartate; [L-Asp(4-L-Arg)] dipeptide; beta-L-Asp-L-Arg zwitterion; beta-L-aspartyl-L-arginine zwitterion

KEGG C19843; MetaCyc CPD-14415; ChEBI 137991

Formed in:
- H2O + 2 [L-Asp(4-L-Arg)]n+1 <=> [L-Asp(4-L-Arg)]n + L-Asp(4-L-Arg) (rxn16568, EC 3.4.15.6)
- H2O + Cyanophycin <=> L-Asp(4-L-Arg) (rxn42177, EC 3.4.15.6)
- H2O + [L-4-(L-arginin-2-N-yl)aspartate](n) <=> L-Asp(4-L-Arg) + [L-4-(L-arginin-2-N-yl)aspartate](n-1) (rxn48790)
- L-Asp(4-L-Arg) [inside] <=> L-Asp(4-L-Arg) [outside] (rxn59260)
Consumed in:
- H2O + L-Asp(4-L-Arg) <=> L-Aspartate + L-Arginine (rxn59543)